Pathway figure: Overview of pre-miRNA processing
Paper: pre-miRNA profiles obtained through application of locked nucleic acids and deep sequencing reveals complex 5′/3′ arm variation including concomitant cleavage and polyuridylation patterns. A. Maxwell Burroughs, et al. Nucleic Acids Res. 2012 Feb;40(4):1424-1437. PMC3287202, F6
Possible Homo sapiens genes, matched automatically to the figure's text: DROSHA, DICER1, LIN28A, AGO2
Possible Mus musculus genes, matched automatically to the figure's text: Drosha, Dicer1, Lin28a, Ago2, nt

Caption: Overview of pre-miRNA processing. (i) Canonical pre-miRNA processing pathway, beginning with DROSHA processing of polycistronic or single miRNA transcripts and ending with formation of RISC complex with DICER1-processed mature miRNA. The polycistronic pre-miRNA intervening RNA (ppiRNA) and flanking pre-miRNA (fpRNA) products of DROSHA processing are further processed into miRNA offset RNA (moRNA) by undetermined mechanisms (dashed arrows). (ii and iii) Potential processing pathways involving LIN28A-like regulatory factor association: (ii) LIN28A blocks DICER1 uptake and recruits the polyuridyltransferase ZCCHC11 leading to 3′ poly(U) tail formation and pre-miRNA degradation and (iii) LIN28A or other factor association coinciding with AGO2 association leads to AGO2-mediated single-stranded hairpin cleavage followed by repeated polyuridylation and exonuclease activity restricted to the −20 nt position by factor binding (iii). While the let-7 family is most strongly affected by the process beginning at (iii), consistent with the low frequency of 3′ arm-derived let-7* sequences observed in miRBase (), a wide range of additional loci are also affected (Supplementary Table S5). (iv) The end products of (iii) could either be RNAi-active, capable of binding target mRNA sequences, or could regulate pre-miRNA activity by sequestering inactivated hairpins. (v) On relatively rare occasions, the pre-miRNA hairpin could be processed through polyuridylation and subsequent polyuridylation activity after factor disassociation to lengths consistent with DICER1-processed mature sequences (Supplementary Figure S19 and S20). (vi) Mirtrons excised from mRNA transcripts via the splicing machinery may result in hairpins with 5′ overhangs (Supplementary Figure S13). 3′ polyuridylation could provide 3′ overhangs for cytoplasmic export. (vii) Some pre-miRNA loci are subject to 5′ cleavage, possibly processed by single-nick DICER1 activity (Supplementary Figure S15).
